Glycerophospholipid metabolism in Escherichia coli str. K-12 substr. MG1655 (part 1 of 2)
Subsystem of iAF1260b, a genome-scale metabolic model of Escherichia coli str. K-12 substr. MG1655. It holds 227 reactions and 22 genes.
The model file names no subsystems; reactions are grouped by the subsystem or pathway that their identifiers have in BiGG, VMH, KEGG or MetaCyc, so a group may be only a fragment of its pathway.

- Applipoprotein + Phosphatidylethanolamine (dihexadecanoyl, n-C16:0) -> 2-Acyl-sn-glycero-3-phosphoethanolamine (n-C16:0) + Lipoprotein in the periplasm. Apolipoprotein N-acyltransferase (phosphatidylethanolamine, periplasm), encoded by lpp [b1677] and lnt [b0657]. MetaNetX MNXR95782.
- Acetol cytosol + H+ + Nicotinamide adenine dinucleotide - reduced -> (R)-Propane-1,2-diol + Nicotinamide adenine dinucleotide in the cytosol. Aldose reductase (acetol), encoded by gldA [b3945]. MetaNetX MNXR95790.
- Sn-Glycero-3-phosphocholine + H2O -> Choline + Glycerol 3-phosphate + H+ in the cytosol. Glycerophosphodiester phosphodiesterase (Glycerophosphocholine) (EC 3.1.4.46, 3.1.4.2), encoded by ugpQ [b3449]. Rhea 16061, 16063; KEGG R01030; MetaNetX MNXR100410.
- Dodecanoyl-ACP (n-C12:0ACP) + Glycerol 3-phosphate -> 1-dodecanoyl-sn-glycerol 3-phosphate + Acyl carrier protein in the cytosol. Glycerol-3-phosphate acyltransferase (C12:0) (EC 2.3.1.15), encoded by plsB [b4041]. MetaNetX MNXR99854.
- 1-dodecanoyl-sn-glycerol 3-phosphate + Dodecanoyl-ACP (n-C12:0ACP) -> Acyl carrier protein + 1,2-didodecanoyl-sn-glycerol 3-phosphate in the cytosol. 1-tetradecanoyl-sn-glycerol 3-phosphate O-acyltransferase (n-C12:0) (EC 2.3.1.51), encoded by plsC [b3018]. MetaNetX MNXR95558.
- CTP + H+ + 1,2-didodecanoyl-sn-glycerol 3-phosphate -> CDP-1,2-didodecanoylglycerol + Diphosphate in the cytosol. CDP-diacylglycerol synthetase (n-C12:0) (EC 2.7.7.41), encoded by cdsA [b0175]. MetaNetX MNXR97154.
- CDP-1,2-didodecanoylglycerol + H2O -> CMP + 2 H+ + 1,2-didodecanoyl-sn-glycerol 3-phosphate in the cytosol. CDP-Diacylglycerol pyrophostatase (n-C12:0) (EC 3.6.1.26), encoded by cdh [b3918]. MetaNetX MNXR96500.
- H2O + 1,2-didodecanoyl-sn-glycerol 3-phosphate -> 1,2-Diacyl-sn-glycerol (didodecanoyl, n-C12:0) + Phosphate in the cytosol. Phosphatidate phosphatase (n-C12:0), encoded by pgpB [b1278]. MetaNetX MNXR102347.
- 1,2-Diacyl-sn-glycerol (didodecanoyl, n-C12:0) + ATP -> ADP + H+ + 1,2-didodecanoyl-sn-glycerol 3-phosphate in the cytosol. Diacylglycerol kinase (n-C12:0), encoded by dgkA [b4042]. MetaNetX MNXR97091.
- CDP-1,2-didodecanoylglycerol + Glycerol 3-phosphate -> CMP + H+ + Phosphatidylglycerophosphate (didodecanoyl, n-C12:0) in the cytosol. Phosphatidylglycerol synthase (n-C12:0) (EC 2.7.8.5), encoded by pgsA [b1912]. MetaNetX MNXR102589.
- H2O + Phosphatidylglycerophosphate (didodecanoyl, n-C12:0) -> Phosphatidylglycerol (didodecanoyl, n-C12:0) + Phosphate in the cytosol. Phosphatidylglycerol phosphate phosphatase (n-C14:0) (EC 3.1.3.27), encoded by pgpA [b0418] or pgpB [b1278]. MetaNetX MNXR102560.
- 2-Acyl-sn-glycero-3-phosphoethanolamine (n-C12:0) + Phosphatidylglycerol (didodecanoyl, n-C12:0) -> Acyl phosphatidylglycerol (n-C12:0) + Sn-Glycero-3-phosphoethanolamine in the cytosol. Lysophospholipase L2 (acyltransferase, 2-acyl-glycerophosphoethanolamine, n-C12:0), encoded by pldB [b3825]. MetaNetX MNXR101169.
- Sn-Glycero-3-phosphoethanolamine + H2O -> Ethanolamine + Glycerol 3-phosphate + H+ in the cytosol. Glycerophosphodiester phosphodiesterase (Glycerophosphoethanolamine) (EC 3.1.4.46, 3.1.4.2), encoded by ugpQ [b3449]. Rhea 29320, 29322; KEGG R01470; MetaNetX MNXR100411.
- Glycerol 3-phosphate + Myristoyl-ACP (n-C14:0ACP) -> 1-tetradecanoyl-sn-glycerol 3-phosphate + Acyl carrier protein in the cytosol. Glycerol-3-phosphate acyltransferase (C14:0) (EC 2.3.1.15), encoded by plsB [b4041]. MetaNetX MNXR99855.
- 1-tetradecanoyl-sn-glycerol 3-phosphate + Myristoyl-ACP (n-C14:0ACP) -> Acyl carrier protein + 1,2-ditetradecanoyl-sn-glycerol 3-phosphate in the cytosol. 1-tetradecanoyl-sn-glycerol 3-phosphate O-acyltransferase (n-C14:0) (EC 2.3.1.51), encoded by plsC [b3018]. MetaNetX MNXR95559.
- CTP + H+ + 1,2-ditetradecanoyl-sn-glycerol 3-phosphate -> CDP-1,2-ditetradecanoylglycerol + Diphosphate in the cytosol. CDP-diacylglycerol synthetase (n-C14:0) (EC 2.7.7.41), encoded by cdsA [b0175]. MetaNetX MNXR97155.
- CDP-1,2-ditetradecanoylglycerol + H2O -> CMP + 2 H+ + 1,2-ditetradecanoyl-sn-glycerol 3-phosphate in the cytosol. CDP-Diacylglycerol pyrophostatase (n-C14:0) (EC 3.6.1.26), encoded by cdh [b3918]. MetaNetX MNXR96501.
- H2O + 1,2-ditetradecanoyl-sn-glycerol 3-phosphate -> 1,2-Diacyl-sn-glycerol (ditetradecanoyl, n-C14:0) + Phosphate in the cytosol. Phosphatidate phosphatase (n-C14:0), encoded by pgpB [b1278]. MetaNetX MNXR102348.
- 1,2-Diacyl-sn-glycerol (ditetradecanoyl, n-C14:0) + ATP -> ADP + H+ + 1,2-ditetradecanoyl-sn-glycerol 3-phosphate in the cytosol. Diacylglycerol kinase (n-C14:0), encoded by dgkA [b4042]. MetaNetX MNXR97092.
- CDP-1,2-ditetradecanoylglycerol + Glycerol 3-phosphate -> CMP + H+ + Phosphatidylglycerophosphate (ditetradecanoyl, n-C14:0) in the cytosol. Phosphatidylglycerol synthase (n-C14:0), encoded by pgsA [b1912]. MetaNetX MNXR102590.
- H2O + Phosphatidylglycerophosphate (ditetradecanoyl, n-C14:0) -> Phosphatidylglycerol (ditetradecanoyl, n-C14:0) + Phosphate in the cytosol. Phosphatidylglycerol phosphate phosphatase (n-C14:0), encoded by pgpB [b1278] or pgpA [b0418]. MetaNetX MNXR102561.
- 2-Acyl-sn-glycero-3-phosphoethanolamine (n-C14:0) + Phosphatidylglycerol (ditetradecanoyl, n-C14:0) -> Acyl phosphatidylglycerol (n-C14:0) + Sn-Glycero-3-phosphoethanolamine in the cytosol. Lysophospholipase L2 (acyltransferase, 2-acyl-glycerophosphoethanolamine, n-C14:0), encoded by pldB [b3825]. MetaNetX MNXR101170.
- 2-Acyl-sn-glycero-3-phosphoglycerol (n-C14:0) + Phosphatidylglycerol (ditetradecanoyl, n-C14:0) -> Acyl phosphatidylglycerol (n-C14:0) + Glycerophosphoglycerol in the cytosol. Lysophospholipase L2 (acyltransferase, 2-acyl-glycerophosphoglycerol, n-C14:0), encoded by pldB [b3825]. MetaNetX MNXR101177.
- Glycerophosphoglycerol + H2O -> Glycerol 3-phosphate + Glycerol + H+ in the cytosol. Glycerophosphodiester phosphodiesterase (Glycerophosphoglycerol) (EC 3.1.4.46), encoded by ugpQ [b3449]. MetaNetX MNXR100413.
- Glycerol 3-phosphate + Cis-tetradec-7-enoyl-[acyl-carrier protein] (n-C14:1) -> 1-tetradec-7-enoyl-sn-glycerol 3-phosphate + Acyl carrier protein in the cytosol. Glycerol-3-phosphate acyltransferase (C14:1) (EC 2.3.1.15), encoded by plsB [b4041]. MetaNetX MNXR99856.
- 1-tetradec-7-enoyl-sn-glycerol 3-phosphate + Cis-tetradec-7-enoyl-[acyl-carrier protein] (n-C14:1) -> Acyl carrier protein + 1,2-ditetradec-7-enoyl-sn-glycerol 3-phosphate in the cytosol. 1-tetradec-7-enoyl-sn-glycerol 3-phosphate O-acyltransferase (n-C14:1) (EC 2.3.1.51), encoded by plsC [b3018]. MetaNetX MNXR95560.
- CTP + H+ + 1,2-ditetradec-7-enoyl-sn-glycerol 3-phosphate -> CDP-1,2-ditetradec-7-enoylglycerol + Diphosphate in the cytosol. CDP-diacylglycerol synthetase (n-C14:1) (EC 2.7.7.41), encoded by cdsA [b0175]. MetaNetX MNXR97156.
- CDP-1,2-ditetradec-7-enoylglycerol + H2O -> CMP + 2 H+ + 1,2-ditetradec-7-enoyl-sn-glycerol 3-phosphate in the cytosol. CDP-Diacylglycerol pyrophostatase (n-C14:1) (EC 3.6.1.26), encoded by cdh [b3918]. MetaNetX MNXR96502.
- H2O + 1,2-ditetradec-7-enoyl-sn-glycerol 3-phosphate -> 1,2-Diacyl-sn-glycerol (ditetradec-7-enoyl, n-C14:1) + Phosphate in the cytosol. Phosphatidate phosphatase (n-C14:1), encoded by pgpB [b1278]. MetaNetX MNXR102349.
- 1,2-Diacyl-sn-glycerol (ditetradec-7-enoyl, n-C14:1) + ATP -> ADP + H+ + 1,2-ditetradec-7-enoyl-sn-glycerol 3-phosphate in the cytosol. Diacylglycerol kinase (n-C14:1), encoded by dgkA [b4042]. MetaNetX MNXR97093.
- CDP-1,2-ditetradec-7-enoylglycerol + Glycerol 3-phosphate -> CMP + H+ + Phosphatidylglycerophosphate (ditetradec-7-enoyl, n-C14:1) in the cytosol. Phosphatidylglycerol synthase (n-C14:1), encoded by pgsA [b1912]. MetaNetX MNXR102591.
- H2O + Phosphatidylglycerophosphate (ditetradec-7-enoyl, n-C14:1) -> Phosphatidylglycerol (ditetradec-7-enoyl, n-C14:1) + Phosphate in the cytosol. Phosphatidylglycerol phosphate phosphatase (n-C14:1), encoded by pgpA [b0418] or pgpB [b1278]. MetaNetX MNXR102562.
- 2-Acyl-sn-glycero-3-phosphoethanolamine (n-C14:1) + Phosphatidylglycerol (ditetradec-7-enoyl, n-C14:1) -> Acyl phosphatidylglycerol (n-C14:1) + Sn-Glycero-3-phosphoethanolamine in the cytosol. Lysophospholipase L2 (acyltransferase, 2-acyl-glycerophosphoethanolamine, n-C14:1), encoded by pldB [b3825]. MetaNetX MNXR101171.
- 2-Acyl-sn-glycero-3-phosphoglycerol (n-C14:1) + Phosphatidylglycerol (ditetradec-7-enoyl, n-C14:1) -> Acyl phosphatidylglycerol (n-C14:1) + Glycerophosphoglycerol in the cytosol. Lysophospholipase L2 (acyltransferase, 2-acyl-glycerophosphoglycerol, n-C14:1), encoded by pldB [b3825]. MetaNetX MNXR101178.
- CDP-1,2-ditetradec-7-enoylglycerol + L-Serine -> CMP + H+ + Phosphatidylserine (ditetradec-7-enoyl, n-C14:1) in the cytosol. Phosphatidylserine syntase (n-C14:1), encoded by pssA [b2585]. MetaNetX MNXR103268.
- H+ + Phosphatidylserine (ditetradec-7-enoyl, n-C14:1) -> CO2 + Phosphatidylethanolamine (ditetradec-7-enoyl, n-C14:1) in the cytosol. Phosphatidylserine decarboxylase (n-C14:1), encoded by psd [b4160]. MetaNetX MNXR103231.
- Glycerol 3-phosphate + Palmitoyl-ACP (n-C16:0ACP) -> 1-hexadecanoyl-sn-glycerol 3-phosphate + Acyl carrier protein in the cytosol. Glycerol-3-phosphate acyltransferase (C16:0) (EC 2.3.1.15), encoded by plsB [b4041]. MetaNetX MNXR99857.
- 1-hexadecanoyl-sn-glycerol 3-phosphate + Palmitoyl-ACP (n-C16:0ACP) -> Acyl carrier protein + 1,2-dihexadecanoyl-sn-glycerol 3-phosphate in the cytosol. 1-hexadecanoyl-sn-glycerol 3-phosphate O-acyltransferase (n-C16:0) (EC 2.3.1.51), encoded by plsC [b3018]. MetaNetX MNXR95561.
- CTP + H+ + 1,2-dihexadecanoyl-sn-glycerol 3-phosphate -> CDP-1,2-dihexadecanoylglycerol + Diphosphate in the cytosol. CDP-diacylglycerol synthetase (n-C16:0) (EC 2.7.7.41), encoded by cdsA [b0175]. MetaNetX MNXR97157.
- CDP-1,2-dihexadecanoylglycerol + H2O -> CMP + 2 H+ + 1,2-dihexadecanoyl-sn-glycerol 3-phosphate in the cytosol. CDP-Diacylglycerol pyrophostatase (n-C16:0) (EC 3.6.1.26), encoded by cdh [b3918]. MetaNetX MNXR96503.
- H2O + 1,2-dihexadecanoyl-sn-glycerol 3-phosphate -> 1,2-Diacyl-sn-glycerol (dihexadecanoyl, n-C16:0) + Phosphate in the cytosol. Phosphatidate phosphatase (n-C16:0) (EC 3.1.3.4), encoded by pgpB [b1278]. MetaNetX MNXR102350.
- 1,2-Diacyl-sn-glycerol (dihexadecanoyl, n-C16:0) + ATP -> ADP + H+ + 1,2-dihexadecanoyl-sn-glycerol 3-phosphate in the cytosol. Diacylglycerol kinase (n-C16:0) (EC 2.7.1.107), encoded by dgkA [b4042]. MetaNetX MNXR97094.
- CDP-1,2-dihexadecanoylglycerol + Glycerol 3-phosphate -> CMP + H+ + Phosphatidylglycerophosphate (dihexadecanoyl, n-C16:0) in the cytosol. Phosphatidylglycerol synthase (n-C16:0) (EC 2.7.8.5), encoded by pgsA [b1912]. MetaNetX MNXR102592.
- H2O + Phosphatidylglycerophosphate (dihexadecanoyl, n-C16:0) -> Phosphatidylglycerol (dihexadecanoyl, n-C16:0) + Phosphate in the cytosol. Phosphatidylglycerol phosphate phosphatase (n-C16:0) (EC 3.1.3.27), encoded by pgpA [b0418] or pgpB [b1278]. MetaNetX MNXR102563.
- 2-Acyl-sn-glycero-3-phosphoethanolamine (n-C16:0) + Phosphatidylglycerol (dihexadecanoyl, n-C16:0) -> Acyl phosphatidylglycerol (n-C16:0) + Sn-Glycero-3-phosphoethanolamine in the cytosol. Lysophospholipase L2 (acyltransferase, 2-acyl-glycerophosphoethanolamine, n-C16:0), encoded by pldB [b3825]. MetaNetX MNXR101172.
- 2-Acyl-sn-glycero-3-phosphoglycerol (n-C16:0) + Phosphatidylglycerol (dihexadecanoyl, n-C16:0) -> Acyl phosphatidylglycerol (n-C16:0) + Glycerophosphoglycerol in the cytosol. Lysophospholipase L2 (acyltransferase, 2-acyl-glycerophosphoglycerol, n-C16:0), encoded by pldB [b3825]. MetaNetX MNXR101179.
- CDP-1,2-dihexadecanoylglycerol + L-Serine -> CMP + H+ + Phosphatidylserine (dihexadecanoyl, n-C16:0) in the cytosol. Phosphatidylserine syntase (n-C16:0) (EC 2.7.8.8), encoded by pssA [b2585]. MetaNetX MNXR103269.
- H+ + Phosphatidylserine (dihexadecanoyl, n-C16:0) -> CO2 + Phosphatidylethanolamine (dihexadecanoyl, n-C16:0) in the cytosol. Phosphatidylserine decarboxylase (n-C16:0) (EC 4.1.1.65), encoded by psd [b4160]. MetaNetX MNXR103232.
- Glycerol 3-phosphate + Cis-hexadec-9-enoyl-[acyl-carrier protein] (n-C16:1) -> 1-hexadec-9-enoyl-sn-glycerol 3-phosphate + Acyl carrier protein in the cytosol. Glycerol-3-phosphate acyltransferase (C16:1) (EC 2.3.1.15), encoded by plsB [b4041]. MetaNetX MNXR99859.
- 1-hexadec-9-enoyl-sn-glycerol 3-phosphate + Cis-hexadec-9-enoyl-[acyl-carrier protein] (n-C16:1) -> Acyl carrier protein + 1,2-dihexadec-9-enoyl-sn-glycerol 3-phosphate in the cytosol. 1-hexadec-7-enoyl-sn-glycerol 3-phosphate O-acyltransferase (n-C16:1) (EC 2.3.1.51), encoded by plsC [b3018]. MetaNetX MNXR95564.
- CTP + H+ + 1,2-dihexadec-9-enoyl-sn-glycerol 3-phosphate -> CDP-1,2-dihexadec-9-enoylglycerol + Diphosphate in the cytosol. CDP-diacylglycerol synthetase (n-C16:1) (EC 2.7.7.41), encoded by cdsA [b0175]. MetaNetX MNXR97159.
- CDP-1,2-dihexadec-9-enoylglycerol + H2O -> CMP + 2 H+ + 1,2-dihexadec-9-enoyl-sn-glycerol 3-phosphate in the cytosol. CDP-Diacylglycerol pyrophostatase (n-C16:1) (EC 3.6.1.26), encoded by cdh [b3918]. MetaNetX MNXR96505.
- H2O + 1,2-dihexadec-9-enoyl-sn-glycerol 3-phosphate -> 1,2-Diacyl-sn-glycerol (dihexadec-9-enoyl, n-C16:1) + Phosphate in the cytosol. Phosphatidate phosphatase (n-C16:1), encoded by pgpB [b1278]. MetaNetX MNXR102353.
- 1,2-Diacyl-sn-glycerol (dihexadec-9-enoyl, n-C16:1) + ATP -> ADP + H+ + 1,2-dihexadec-9-enoyl-sn-glycerol 3-phosphate in the cytosol. Diacylglycerol kinase (n-C16:1), encoded by dgkA [b4042]. MetaNetX MNXR97097.
- CDP-1,2-dihexadec-9-enoylglycerol + Glycerol 3-phosphate -> CMP + H+ + Phosphatidylglycerophosphate (dihexadec-9-enoyl, n-C16:1) in the cytosol. Phosphatidylglycerol synthase (n-C16:1) (EC 2.7.8.5), encoded by pgsA [b1912]. MetaNetX MNXR102594.
- H2O + Phosphatidylglycerophosphate (dihexadec-9-enoyl, n-C16:1) -> Phosphatidylglycerol (dihexadec-9-enoyl, n-C16:1) + Phosphate in the cytosol. Phosphatidylglycerol phosphate phosphatase (n-C16:1) (EC 3.1.3.27), encoded by pgpB [b1278] or pgpA [b0418]. MetaNetX MNXR102565.
- 2 S-Adenosyl-L-methionine + Phosphatidylglycerol (dihexadec-9-enoyl, n-C16:1) -> 2 S-Adenosyl-L-homocysteine + Cyclopropane phosphatidylglycerol (dihexadec-9,10-cyclo-anoyl, n-C16:0 cyclo) + 2 H+ in the cytosol. Cyclopropane fatty acid synthase (Phosphatidylglycerol, n-C16:0) (EC 2.1.1.79), encoded by cfa [b1661]. MetaNetX MNXR96653.
- 2-Acyl-sn-glycero-3-phosphoethanolamine (n-C16:1) + Phosphatidylglycerol (dihexadec-9-enoyl, n-C16:1) -> Acyl phosphatidylglycerol (n-C16:1) + Sn-Glycero-3-phosphoethanolamine in the cytosol. Lysophospholipase L2 (acyltransferase, 2-acyl-glycerophosphoethanolamine, n-C16:1), encoded by pldB [b3825]. MetaNetX MNXR101173.
- 2-Acyl-sn-glycero-3-phosphoglycerol (n-C16:1) + Phosphatidylglycerol (dihexadec-9-enoyl, n-C16:1) -> Acyl phosphatidylglycerol (n-C16:1) + Glycerophosphoglycerol in the cytosol. Lysophospholipase L2 (acyltransferase, 2-acyl-glycerophosphoglycerol, n-C16:1), encoded by pldB [b3825]. MetaNetX MNXR101180.
- CDP-1,2-dihexadec-9-enoylglycerol + L-Serine -> CMP + H+ + Phosphatidylserine (dihexadec-9-enoyl, n-C16:1) in the cytosol. Phosphatidylserine syntase (n-C16:1) (EC 2.7.8.8), encoded by pssA [b2585]. MetaNetX MNXR103270.
- H+ + Phosphatidylserine (dihexadec-9-enoyl, n-C16:1) -> CO2 + Phosphatidylethanolamine (dihexadec-9enoyl, n-C16:1) in the cytosol. Phosphatidylserine decarboxylase (n-C16:1) (EC 4.1.1.65), encoded by psd [b4160]. MetaNetX MNXR103233.
- 2 S-Adenosyl-L-methionine + Phosphatidylethanolamine (dihexadec-9enoyl, n-C16:1) -> 2 S-Adenosyl-L-homocysteine + Cyclopropane phosphatidylethanolamine (dihexadec-9,10-cyclo-anoyl, n-C16:0 cyclo) + 2 H+ in the cytosol. Cyclopropane fatty acid synthase (Phosphatidylethanolamine, n-C16:0) (EC 2.1.1.79), encoded by cfa [b1661]. MetaNetX MNXR96652.
- Glycerol 3-phosphate + Octadecanoyl-ACP (n-C18:0ACP) -> 1-octadecanoyl-sn-glycerol 3-phosphate + Acyl carrier protein in the cytosol. Glycerol-3-phosphate acyltransferase (C18:0) (EC 2.3.1.15), encoded by plsB [b4041]. MetaNetX MNXR99860.
- 1-octadecanoyl-sn-glycerol 3-phosphate + Octadecanoyl-ACP (n-C18:0ACP) -> Acyl carrier protein + 1,2-dioctadecanoyl-sn-glycerol 3-phosphate in the cytosol. 1-octadecanoyl-sn-glycerol 3-phosphate O-acyltransferase (n-C18:0) (EC 2.3.1.51), encoded by plsC [b3018]. MetaNetX MNXR95565.
- CTP + H+ + 1,2-dioctadecanoyl-sn-glycerol 3-phosphate -> CDP-1,2-dioctadecanoylglycerol + Diphosphate in the cytosol. CDP-diacylglycerol synthetase (n-C18:0) (EC 2.7.7.41), encoded by cdsA [b0175]. MetaNetX MNXR97160.
- CDP-1,2-dioctadecanoylglycerol + H2O -> CMP + 2 H+ + 1,2-dioctadecanoyl-sn-glycerol 3-phosphate in the cytosol. CDP-Diacylglycerol pyrophostatase (n-C18:0) (EC 3.6.1.26), encoded by cdh [b3918]. MetaNetX MNXR96506.
- H2O + 1,2-dioctadecanoyl-sn-glycerol 3-phosphate -> 1,2-Diacyl-sn-glycerol (dioctadecanoyl, n-C18:0) + Phosphate in the cytosol. Phosphatidate phosphatase (n-C18:0), encoded by pgpB [b1278]. MetaNetX MNXR102354.
- 1,2-Diacyl-sn-glycerol (dioctadecanoyl, n-C18:0) + ATP -> ADP + H+ + 1,2-dioctadecanoyl-sn-glycerol 3-phosphate in the cytosol. Diacylglycerol kinase (n-C18:0), encoded by dgkA [b4042]. MetaNetX MNXR97098.
- CDP-1,2-dioctadecanoylglycerol + Glycerol 3-phosphate -> CMP + H+ + Phosphatidylglycerophosphate (dioctadecanoyl, n-C18:0) in the cytosol. Phosphatidylglycerol synthase (n-C18:0) (EC 2.7.8.5), encoded by pgsA [b1912]. MetaNetX MNXR102595.
- H2O + Phosphatidylglycerophosphate (dioctadecanoyl, n-C18:0) -> Phosphatidylglycerol (dioctadecanoyl, n-C18:0) + Phosphate in the cytosol. Phosphatidylglycerol phosphate phosphatase (n-C18:0) (EC 3.1.3.27), encoded by pgpA [b0418] or pgpB [b1278]. MetaNetX MNXR102566.
- 2-Acyl-sn-glycero-3-phosphoethanolamine (n-C18:0) + Phosphatidylglycerol (dioctadecanoyl, n-C18:0) -> Acyl phosphatidylglycerol (n-C18:0) + Sn-Glycero-3-phosphoethanolamine in the cytosol. Lysophospholipase L2 (acyltransferase, 2-acyl-glycerophosphoethanolamine, n-C18:0), encoded by pldB [b3825]. MetaNetX MNXR101174.
- 2-Acyl-sn-glycero-3-phosphoglycerol (n-C18:0) + Phosphatidylglycerol (dioctadecanoyl, n-C18:0) -> Acyl phosphatidylglycerol (n-C18:0) + Glycerophosphoglycerol in the cytosol. Lysophospholipase L2 (acyltransferase, 2-acyl-glycerophosphoglycerol, n-C18:0), encoded by pldB [b3825]. MetaNetX MNXR101181.
- CDP-1,2-dioctadecanoylglycerol + L-Serine -> CMP + H+ + Phosphatidylserine (dioctadecanoyl, n-C18:0) in the cytosol. Phosphatidylserine syntase (n-C18:0) (EC 2.7.8.8), encoded by pssA [b2585]. MetaNetX MNXR103271.
- H+ + Phosphatidylserine (dioctadecanoyl, n-C18:0) -> CO2 + Phosphatidylethanolamine (dioctadecanoyl, n-C18:0) in the cytosol. Phosphatidylserine decarboxylase (n-C18:0) (EC 4.1.1.65), encoded by psd [b4160]. MetaNetX MNXR103234.
- Glycerol 3-phosphate + Cis-octadec-11-enoyl-[acyl-carrier protein] (n-C18:1) -> 1-octadec-11-enoyl-sn-glycerol 3-phosphate + Acyl carrier protein in the cytosol. Glycerol-3-phosphate acyltransferase (C18:1) (EC 2.3.1.15), encoded by plsB [b4041]. MetaNetX MNXR99862.
- 1-octadec-11-enoyl-sn-glycerol 3-phosphate + Cis-octadec-11-enoyl-[acyl-carrier protein] (n-C18:1) -> Acyl carrier protein + 1,2-dioctadec-11-enoyl-sn-glycerol 3-phosphate in the cytosol. 1-octadec-7-enoyl-sn-glycerol 3-phosphate O-acyltransferase (n-C18:1) (EC 2.3.1.51), encoded by plsC [b3018]. MetaNetX MNXR95567.
- CTP + H+ + 1,2-dioctadec-11-enoyl-sn-glycerol 3-phosphate -> CDP-1,2-dioctadec-11-enoylglycerol + Diphosphate in the cytosol. CDP-diacylglycerol synthetase (n-C18:1) (EC 2.7.7.41), encoded by cdsA [b0175]. MetaNetX MNXR97161.
- CDP-1,2-dioctadec-11-enoylglycerol + H2O -> CMP + 2 H+ + 1,2-dioctadec-11-enoyl-sn-glycerol 3-phosphate in the cytosol. CDP-Diacylglycerol pyrophostatase (n-C18:1) (EC 3.6.1.26), encoded by cdh [b3918]. MetaNetX MNXR96507.
- H2O + 1,2-dioctadec-11-enoyl-sn-glycerol 3-phosphate -> 1,2-Diacyl-sn-glycerol (dioctadec-11-enoyl, n-C18:1) + Phosphate in the cytosol. Phosphatidate phosphatase (n-C18:1), encoded by pgpB [b1278]. MetaNetX MNXR102356.
- 1,2-Diacyl-sn-glycerol (dioctadec-11-enoyl, n-C18:1) + ATP -> ADP + H+ + 1,2-dioctadec-11-enoyl-sn-glycerol 3-phosphate in the cytosol. Diacylglycerol kinase (n-C18:1), encoded by dgkA [b4042]. MetaNetX MNXR97100.
- CDP-1,2-dioctadec-11-enoylglycerol + Glycerol 3-phosphate -> CMP + H+ + Phosphatidylglycerophosphate (dioctadec-11-enoyl, n-C18:1) in the cytosol. Phosphatidylglycerol synthase (n-C18:1) (EC 2.7.8.5), encoded by pgsA [b1912]. MetaNetX MNXR102596.
- H2O + Phosphatidylglycerophosphate (dioctadec-11-enoyl, n-C18:1) -> Phosphatidylglycerol (dioctadec-11-enoyl, n-C18:1) + Phosphate in the cytosol. Phosphatidylglycerol phosphate phosphatase (n-C18:1) (EC 3.1.3.27), encoded by pgpB [b1278] or pgpA [b0418]. MetaNetX MNXR102567.
- 2 S-Adenosyl-L-methionine + Phosphatidylglycerol (dioctadec-11-enoyl, n-C18:1) -> 2 S-Adenosyl-L-homocysteine + Cyclopropane phosphatidylglycerol (dioctadec-11,12-cyclo-anoyl, n-C18:0 cyclo) + 2 H+ in the cytosol. Cyclopropane fatty acid synthase (Phosphatidylglycerol, n-C18:0) (EC 2.1.1.79), encoded by cfa [b1661]. MetaNetX MNXR96655.
- 2-Acyl-sn-glycero-3-phosphoethanolamine (n-C18:1) + Phosphatidylglycerol (dioctadec-11-enoyl, n-C18:1) -> Acyl phosphatidylglycerol (n-C18:1) + Sn-Glycero-3-phosphoethanolamine in the cytosol. Lysophospholipase L2 (acyltransferase, 2-acyl-glycerophosphoethanolamine, n-C18:1), encoded by pldB [b3825]. MetaNetX MNXR101175.
- 2-Acyl-sn-glycero-3-phosphoglycerol (n-C18:1) + Phosphatidylglycerol (dioctadec-11-enoyl, n-C18:1) -> Acyl phosphatidylglycerol (n-C18:1) + Glycerophosphoglycerol in the cytosol. Lysophospholipase L2 (acyltransferase, 2-acyl-glycerophosphoglycerol, n-C18:1), encoded by pldB [b3825]. MetaNetX MNXR101182.
- CDP-1,2-dioctadec-11-enoylglycerol + L-Serine -> CMP + H+ + Phosphatidylserine (dioctadec-11-enoyl, n-C18:1) in the cytosol. Phosphatidylserine syntase (n-C18:1) (EC 2.7.8.8), encoded by pssA [b2585]. MetaNetX MNXR103272.
- H+ + Phosphatidylserine (dioctadec-11-enoyl, n-C18:1) -> CO2 + Phosphatidylethanolamine (dioctadec-11-enoyl, n-C18:1) in the cytosol. Phosphatidylserine decarboxylase (n-C18:1) (EC 4.1.1.65), encoded by psd [b4160]. MetaNetX MNXR103235.
- 2 S-Adenosyl-L-methionine + Phosphatidylethanolamine (dioctadec-11-enoyl, n-C18:1) -> 2 S-Adenosyl-L-homocysteine + Cyclopropane phosphatidylethanolamine (dioctadec-11,12-cyclo-anoyl, n-C18:0 cyclo) + 2 H+ in the cytosol. Cyclopropane fatty acid synthase (Phosphatidylethanolamine, n-C18:0) (EC 2.1.1.79), encoded by cfa [b1661]. MetaNetX MNXR96654.
- CDP-1,2-ditetradecanoylglycerol + L-Serine -> CMP + H+ + Phosphatidylserine (ditetradecanoyl, n-C14:0) in the cytosol. Phosphatidylserine syntase (n-C14:0), encoded by pssA [b2585]. MetaNetX MNXR103267.
- H+ + Phosphatidylserine (ditetradecanoyl, n-C14:0) -> CO2 + Phosphatidylethanolamine (ditetradecanoyl, n-C14:0) in the cytosol. Phosphatidylserine decarboxylase (n-C14:0), encoded by psd [b4160]. MetaNetX MNXR103230.
- 2-Acyl-sn-glycero-3-phosphoglycerol (n-C12:0) + Phosphatidylglycerol (didodecanoyl, n-C12:0) -> Acyl phosphatidylglycerol (n-C12:0) + Glycerophosphoglycerol in the cytosol. Lysophospholipase L2 (acyltransferase, 2-acyl-glycerophosphoglycerol, n-C12:0), encoded by pldB [b3825]. MetaNetX MNXR101176.
- CDP-1,2-didodecanoylglycerol + L-Serine -> CMP + H+ + Phosphatidylserine (didodecanoyl, n-C12:0) in the cytosol. Phosphatidylserine syntase (n-C12:0) (EC 2.7.8.8), encoded by pssA [b2585]. MetaNetX MNXR103266.
- H+ + Phosphatidylserine (didodecanoyl, n-C12:0) -> CO2 + Phosphatidylethanolamine (didodecanoyl, n-C12:0) in the cytosol. Phosphatidylserine decarboxylase (n-C12:0) (EC 4.1.1.65), encoded by psd [b4160]. MetaNetX MNXR103229.
- Sn-Glycero-3-phosphocholine + H2O -> Choline + Glycerol 3-phosphate + H+ in the periplasm. Glycerophosphodiester phosphodiesterase (Glycerophosphocholine) (EC 3.1.4.46, 3.1.4.2), encoded by glpQ [b2239]. Rhea 16061, 16063; KEGG R01030; MetaNetX MNXR100410.
- Glycerophosphoserine + H2O -> Glycerol 3-phosphate + H+ + L-Serine in the cytosol. Glycerophosphodiester phosphodiesterase (Glycerophosphoserine) (EC 3.1.4.46), encoded by ugpQ [b3449]. Rhea 29877, 29875; MetaNetX MNXR100412.
- Glycerophosphoserine + H2O -> Glycerol 3-phosphate + H+ + L-Serine in the periplasm. Glycerophosphodiester phosphodiesterase (Glycerophosphoserine) (EC 3.1.4.46), encoded by glpQ [b2239]. Rhea 29877, 29875; MetaNetX MNXR100412.
- Sn-Glycero-3-phospho-1-inositol + H2O -> Glycerol 3-phosphate + H+ + Myo-Inositol in the cytosol. Glycerophosphodiester phosphodiesterase (Glycerophosphoinositol) (EC 3.1.4.44), encoded by ugpQ [b3449]. Rhea 16502, 16501; KEGG R01193; MetaNetX MNXR100414.
- Sn-Glycero-3-phospho-1-inositol + H2O -> Glycerol 3-phosphate + H+ + Myo-Inositol in the periplasm. Glycerophosphodiester phosphodiesterase (Glycerophosphoinositol) (EC 3.1.4.44), encoded by glpQ [b2239]. Rhea 16502, 16501; KEGG R01193; MetaNetX MNXR100414.
- 2-octadec-11-enoyl-sn-glycerol 3-phosphate + H2O -> Glycerol 3-phosphate + 2 H+ + Octadecenoate (n-C18:1) in the cytosol. Lysophospholipase L2 (2-acylglycerophosphotidate, n-C18:1), encoded by pldB [b3825]. MetaNetX MNXR101168.
- 2-Acyl-sn-glycero-3-phosphoglycerol (n-C18:1) + ATP + Octadecenoate (n-C18:1) -> AMP + Phosphatidylglycerol (dioctadec-11-enoyl, n-C18:1) + Diphosphate in the cytosol. 2-acyl-glycerophospho-glycerol acyltransferase (n-C18:1), encoded by aas [b2836]. MetaNetX MNXR94777.
- 2-Acyl-sn-glycero-3-phosphoethanolamine (n-C18:1) + ATP + Octadecenoate (n-C18:1) -> AMP + Phosphatidylethanolamine (dioctadec-11-enoyl, n-C18:1) + Diphosphate in the cytosol. 2-acyl-glycerophospho-ethanolamine acyltransferase (n-C18:1), encoded by aas [b2836]. MetaNetX MNXR94763.
- 2-dodecanoyl-sn-glycerol 3-phosphate + H2O -> Dodecanoate (n-C12:0) + Glycerol 3-phosphate + 2 H+ in the cytosol. Lysophospholipase L2 (2-acylglycerophosphotidate, n-C12:0) (EC 3.1.1.5), encoded by pldB [b3825]. MetaNetX MNXR101162.
- 2-Acyl-sn-glycero-3-phosphoethanolamine (n-C12:0) + ATP + Dodecanoate (n-C12:0) -> AMP + Phosphatidylethanolamine (didodecanoyl, n-C12:0) + Diphosphate in the cytosol. 2-acyl-glycerophospho-ethanolamine acyltransferase (n-C12:0), encoded by aas [b2836]. MetaNetX MNXR94757.
- 2-Acyl-sn-glycero-3-phosphoglycerol (n-C12:0) + ATP + Dodecanoate (n-C12:0) -> AMP + Phosphatidylglycerol (didodecanoyl, n-C12:0) + Diphosphate in the cytosol. 2-acyl-glycerophospho-glycerol acyltransferase (n-C12:0), encoded by aas [b2836]. MetaNetX MNXR94771.
- 2-tetradecanoyl-sn-glycerol 3-phosphate + H2O -> Glycerol 3-phosphate + 2 H+ + Tetradecanoate (n-C14:0) in the cytosol. Lysophospholipase L2 (2-acylglycerophosphotidate, n-C14:0) (EC 3.1.1.5), encoded by pldB [b3825]. MetaNetX MNXR101163.
- 2-Acyl-sn-glycero-3-phosphoethanolamine (n-C14:0) + ATP + Tetradecanoate (n-C14:0) -> AMP + Phosphatidylethanolamine (ditetradecanoyl, n-C14:0) + Diphosphate in the cytosol. 2-acyl-glycerophospho-ethanolamine acyltransferase (n-C14:0), encoded by aas [b2836]. MetaNetX MNXR94758.
- 2-Acyl-sn-glycero-3-phosphoglycerol (n-C14:0) + ATP + Tetradecanoate (n-C14:0) -> AMP + Phosphatidylglycerol (ditetradecanoyl, n-C14:0) + Diphosphate in the cytosol. 2-acyl-glycerophospho-glycerol acyltransferase (n-C14:0), encoded by aas [b2836]. MetaNetX MNXR94772.
- 2-tetradec-7-enoyl-sn-glycerol 3-phosphate + H2O -> Glycerol 3-phosphate + 2 H+ + Tetradecenoate (n-C14:1) in the cytosol. Lysophospholipase L2 (2-acylglycerophosphotidate, n-C14:1) (EC 3.1.1.5), encoded by pldB [b3825]. MetaNetX MNXR101164.
- 2-Acyl-sn-glycero-3-phosphoethanolamine (n-C14:1) + ATP + Tetradecenoate (n-C14:1) -> AMP + Phosphatidylethanolamine (ditetradec-7-enoyl, n-C14:1) + Diphosphate in the cytosol. 2-acyl-glycerophospho-ethanolamine acyltransferase (n-C14:1), encoded by aas [b2836]. MetaNetX MNXR94759.
- 2-Acyl-sn-glycero-3-phosphoglycerol (n-C14:1) + ATP + Tetradecenoate (n-C14:1) -> AMP + Phosphatidylglycerol (ditetradec-7-enoyl, n-C14:1) + Diphosphate in the cytosol. 2-acyl-glycerophospho-glycerol acyltransferase (n-C14:1), encoded by aas [b2836]. MetaNetX MNXR94773.
- 2-hexadecanoyl-sn-glycerol 3-phosphate + H2O -> Glycerol 3-phosphate + 2 H+ + Hexadecanoate (n-C16:0) in the cytosol. Lysophospholipase L2 (2-acylglycerophosphotidate, n-C16:0) (EC 3.1.1.5), encoded by pldB [b3825]. MetaNetX MNXR101165.
- 2-Acyl-sn-glycero-3-phosphoethanolamine (n-C16:0) + ATP + Hexadecanoate (n-C16:0) -> AMP + Phosphatidylethanolamine (dihexadecanoyl, n-C16:0) + Diphosphate in the cytosol. 2-acyl-glycerophospho-ethanolamine acyltransferase (n-C16:0) (EC 2.3.1.40), encoded by aas [b2836]. MetaNetX MNXR94760.
- 2-Acyl-sn-glycero-3-phosphoglycerol (n-C16:0) + ATP + Hexadecanoate (n-C16:0) -> AMP + Phosphatidylglycerol (dihexadecanoyl, n-C16:0) + Diphosphate in the cytosol. 2-acyl-glycerophospho-glycerol acyltransferase (n-C16:0), encoded by aas [b2836]. MetaNetX MNXR94774.
- 2-hexadec-9-enoyl-sn-glycerol 3-phosphate + H2O -> Glycerol 3-phosphate + 2 H+ + Hexadecenoate (n-C16:1) in the cytosol. Lysophospholipase L2 (2-acylglycerophosphotidate, n-C16:1), encoded by pldB [b3825]. MetaNetX MNXR101166.